# NUP98-HOXA9
Type: fusion protein
Organism: Homo sapiens
Identifier: SIGNOR-FP15

Targets:
NUP98-HOXA9 (fusion protein) up-regulates the activity of EP300 by binding. PMID 28630438
NUP98-HOXA9 (fusion protein) up-regulates the activity of HDAC1 by binding. PMID 28630438
NUP98-HOXA9 (fusion protein) increases the expression of CD44 by transcriptional regulation (indirect). PMID 17442773
NUP98-HOXA9 (fusion protein) increases the expression of PBX3 by transcriptional regulation (indirect). PMID 17442773
NUP98-HOXA9 (fusion protein) increases the expression of RBPMS by transcriptional regulation (indirect). PMID 17442773
NUP98-HOXA9 (fusion protein) increases the expression of RUNX1 by transcriptional regulation (indirect). PMID 17442773
NUP98-HOXA9 (fusion protein) represses the expression of CEBPA by transcriptional regulation (indirect). PMID 17442773
NUP98-HOXA9 (fusion protein) represses the expression of PECAM1 by transcriptional regulation (indirect). PMID 17442773